Relations of Homo sapiens TGIF1 in Comparative Toxicogenomics Database, through Pathway Commons
This database curates links between chemicals and genes. Its gene-to-gene pairs are inferred by rule, often only because both genes are linked to the same chemical, so the cited papers may not show a direct effect.

TGIF1 changes the state of PARP1 [PMID 25791921].
TGIF1 controls expression of CDKN1A [PMID 21649584]; SNAI1 [PMID 31437537].
TGIF1 has its expression controlled by AGT; AKT1 [PMID 21649584]; NOG [PMID 27188386]; PPARA [PMID 19710929]; PPARG [PMID 16197558]; RGS2 [PMID 34170685].
TGIF1 has its state changed by ABCC1 [PMID 12018890, 18210215, 20074581, 21649584, 23052202]; AQP7 [PMID 11972053, 32406909]; AQP9 [PMID 11972053, 15336539, 16968895, 18210215, 19100828, 19341753 and 5 more]; AS3MT [PMID 28537708, 32406909]; CSF3 [PMID 18210215, 20074581, 21649584, 22940758]; CTSL [PMID 23968587, 32406909]; ELAVL1 [PMID 21649584]; GSTO1 [PMID 16930657, 32406909]; PNP [PMID 12928150, 19248796, 32406909]; SLC2A1 [PMID 17064664, 18210215, 20074581, 21649584]; SLCO1B1 [PMID 16479312, 32406909].
TGIF1 is affected by (-)-epigallocatechin 3-gallate [PMID 22079256]; 1-chloro-2,4-dinitrobenzene [PMID 17374397]; 17beta-estradiol [PMID 14699072, 15598610]; 2-methylcholine [PMID 21179406]; 2-palmitoylglycerol [PMID 37199045]; 4-(ethoxymethylene)-2-phenyloxazol-5-one [PMID 17374397]; 9-cis-retinoic acid [PMID 16192631]; Arsenic Trioxide [PMID 18210215, 20074581, 21649584, 25791921]; CH-223191 [PMID 29704546]; Copper [PMID 20971185]; Delta(9)-tetrahydrocannabinol [PMID 29691375]; Enterolactone [PMID 19167446]; Glyphosate [PMID 31295307]; LY294002 [PMID 21649584, 25791921]; Resveratrol [PMID 19167446]; Zinc deficiency [PMID 18593933]; acetylsalicylic acid [PMID 15928584]; acrolein [PMID 32699268]; albendazole [PMID 16861626]; all-trans-retinoic acid [PMID 15498508, 33167477]; alpha-pinene [PMID 32699268]; aristolochic acid A [PMID 33212167]; arsenite(3-) [PMID 32406909]; atrazine [PMID 22378314]; benzo[a]pyrene [PMID 22228805, 27901495, 29746904].
TGIF1 is affected by bisphenol A [PMID 21786754, 30903817]; cadmium atom [PMID 31437537]; carbamazepine [PMID 22634333, 25979313]; ciglitazone [PMID 16197558]; copper(II) sulfate [PMID 19549813]; coumestrol [PMID 19167446]; crocidolite asbestos [PMID 25757056]; cyclosporin A [PMID 19770486, 20106945, 25562108]; disodium selenite [PMID 18175754]; diuron [PMID 35967413]; dorsomorphin [PMID 27188386]; formaldehyde [PMID 20655997, 23649840, 27664576]; geraniol [PMID 27683099]; ivermectin [PMID 16861626]; leflunomide [PMID 28988120]; methylparaben [PMID 31745603]; nickel sulfate [PMID 17374397]; oxaliplatin [PMID 17762391]; ozone [PMID 32699268]; paracetamol [PMID 21420995, 29067470, 33387578]; phenobarbital [PMID 19159669]; phenol [PMID 17547211]; pirinixic acid [PMID 19710929]; piroxicam [PMID 21858171]; potassium chromate [PMID 22079256].
TGIF1 is affected by progesterone [PMID 18037150]; sodium arsenite [PMID 28595984, 34032870]; tamibarotene [PMID 15498508]; theophylline [PMID 16083514]; trichostatin A [PMID 24935251, 27188386, 28542535]; valproic acid [PMID 21427059, 23179753, 26272509, 27188386, 28001369]; valsartan [PMID 19225232]; volatile organic compound [PMID 32699268]; wortmannin [PMID 21649584].
TGIF1 is in a complex with CDKN1A; ELAVL1; G3BP1; HDAC1 [PMID 10199400]; JUN.